Disease: Bifid nose with or without anorectal and renal anomalies
KEGG disease H00685
Also called: BNAR syndrome
Category: Congenital malformation

BNAR syndrome is an autosomal recessive condition of nasal anomalies associated with renal and anorectal malformations. Patients have renal agenesis, anorectal malformations ranging from anteriorly placed anus with stenosis to rectal atresia, and overlapping toes. The syndrome is caused by mutations in FREM1 that encodes an extracellular matrix component of basement membranes.

[Genes]
- FREM1 (FRAS1 related extracellular matrix 1)

[Pathways]
- Integrin signaling (hsa04518)

[Networks]
- Integrin signaling (nt06548)

[Classification]
- Human diseases in ICD-11 classification > 20 Developmental anomalies > Multiple developmental anomalies or syndromes > LD2F  Syndromes with multiple structural anomalies, without predominant body system involvement
- Pathway-based classification of diseases > Cellular processes > nt06548  Integrin signaling

[Cross-references]
- ICD-11: LD2F.1Y
- MeSH: C567672
- OMIM: 608980

[References]
- Alazami AM et al. FREM1 mutations cause bifid nose, renal agenesis, and anorectal malformations syndrome. Am J Hum Genet 85:414-8 (2009) doi:10.1016/j.ajhg.2009.08.010
- Al-Gazali LI et al. An autosomal recessive syndrome of nasal anomalies associated with renal and anorectal malformations. Clin Dysmorphol 11:33-8 (2002) doi:10.1097/00019605-200201000-00007
